MNXR131511: acyl-CoA hydrolase

Reaction: 2-methylbut-2-enoyl-coenzyme A + H2O = (2E)-2-Methylbut-2-enoate + CoA
Not balanced or not checked.
Compounds:
- 2-methylbut-2-enoyl-coenzyme A (MNXM1364001; chebi:11614), C26H42N7O17P3S, charge 0, SMILES CC=C(C)C(=O)SCCNC(=O)CCNC(=O)[C@H](O)C(C)(C)COP(=O)(O)OP(=O)(O)OC[C@H]1O[C@@H](N2C=NC3=C2N=CN=C3N)[C@H](O)[C@@H]1OP(=O)(O)O
- H2O (WATER; mnx:WATER), H2O, charge 0, SMILES [H]O[H]
- (2E)-2-Methylbut-2-enoate (MNXM165269; sabiorkM:28005)
- CoA (MNXM727276; chebi:57287), C21H32N7O16P3S, charge -4, SMILES CC(C)(COP(=O)([O-])OP(=O)([O-])OC[C@H]1O[C@@H](N2C=NC3=C2N=CN=C3N)[C@H](O)[C@@H]1OP(=O)([O-])[O-])[C@@H](O)C(=O)NCCC(=O)NCCS
EC numbers: 3.1.2.20 (acyl-CoA hydrolase)

The same reaction in each source database:
- SABIO-RK 12799: H2O + 2-Methylbut-2-enoyl-CoA = Coenzyme A + (2E)-2-Methylbut-2-enoate
